# 11-carbonyl-20beta-hydroxycucurbitadienol 2-hydroxylase
KEGG ortholog K25488
Symbol: CYP81Q59
EC: 1.14.14.-

[Reactions catalysed]
* 11-Carbonyl-20beta-hydroxycucurbitadienol + [Reduced NADPH---hemoprotein reductase] + Oxygen <=> 11-Carbonyl-2beta,20beta-dihydroxycucurbitadienol + [Oxidized NADPH---hemoprotein reductase] + H2O (R12832)

[Pathways]
* Biosynthesis of various alkaloids (map00996)
* Biosynthesis of secondary metabolites (map01110)

[Functional classification]
* KEGG Orthology (KO) > Brite Hierarchies > Protein families: metabolism > Cytochrome P450
* Cytochrome P450 > Cytochrome P450, plant type > CYP81 family

[References]
* Zhou Y et al. Convergence and divergence of bitterness biosynthesis and regulation in Cucurbitaceae. Nat Plants 2:16183 (2016) doi:10.1038/nplants.2016.183
